# Rhadinovirus serine/threonine protein kinase
KEGG ortholog K26514
Symbol: ORF36
EC: 2.7.11.1

## Functional classification
- KEGG Orthology (KO) > Brite Hierarchies > Viral protein families > Viral proteins
- Enzymes > 2. Transferases > 2.7  Transferring phosphorus-containing groups > 2.7.11  Protein-serine/threonine kinases > 2.7.11.1  non-specific serine/threonine protein kinase
- Viral proteins > dsDNA viruses > Kaposi's sarcoma-associated herpesvirus (Human herpesvirus 8)

## References
- Park J et al. Kaposi's sarcoma-associated herpesvirus (human herpesvirus-8) open reading frame 36 protein is a serine protein kinase. J Gen Virol 81:1067-71 (2000) doi:10.1099/0022-1317-81-4-1067
